Pathway: CTP biosynthesis via de novo pathway
Organism: Cupriavidus taiwanensis (strain DSM 17343 / BCRC 17206 / CCUG 44338 / CIP 107171 / LMG 19424 / R1) (Ralstonia taiwanensis (strain LMG 19424))

Class: Pyrimidine metabolism

Sub-pathway: CTP from UDP
Step 2 of 2: CTP synthase, gene pyrG (RALTA_A1165), UniProt B3R496, EC 6.3.4.2
  UTP + L-glutamine + ATP + H2O = CTP + L-glutamate + ADP + phosphate + 2 H(+) [RHEA:26426]
  L-glutamine + H2O = L-glutamate + NH4(+) [RHEA:15889]
  UTP + NH4(+) + ATP = CTP + ADP + phosphate + 2 H(+) [RHEA:16597]
  Regulation: Allosterically activated by GTP, when glutamine is the substrate; GTP has no effect on the reaction when ammonia is the substrate. The allosteric effector GTP functions by stabilizing the protein conformation that binds the tetrahedral intermediate(s) formed during glutamine hydrolysis. Inhibited by the product CTP, via allosteric rather than competitive inhibition.
  Evidence for the pathway: by sequence model
